MNXR101547: Omega-6 desaturase (18:2(9Z,12Z)/16:2(7Z,10Z)) (MGDG)

Reaction: Monogalactosyldiacylglycerol (1-(9Z,12Z)-octadecadienoyl,2-(7Z,10Z)-hexadecadienoyl, 18:2(9Z,12Z)/16:2(7Z,10Z)) + a reduced ferredoxin [iron-sulfur] cluster + 4 NADP(+) + 2 H2O = Monogalactosyldiacylglycerol (1-(9Z,12Z)-octadecadienoyl,2-(7Z)-hexadecenoyl, 18:2(9Z,12Z)/16:1(7Z)) + an oxidized ferredoxin [iron-sulfur] cluster + O2 + 4 NADPH
Not balanced or not checked.

The same reaction in each source database:
- BiGG MGDGW6DS1829Z12Z1627Z10Z2 (Omega-6 desaturase (18:2(9Z,12Z)/16:2(7Z,10Z)) (MGDG)): Reduced ferredoxin + 2 H2O H2O + Monogalactosyldiacylglycerol (1-(9Z,12Z)-octadecadienoyl,2-(7Z,10Z)-hexadecadienoyl, 18:2(9Z,12Z)/16:2(7Z,10Z)) + 4 Nicotinamide adenine dinucleotide phosphate = Oxidized ferredoxin + Monogalactosyldiacylglycerol (1-(9Z,12Z)-octadecadienoyl,2-(7Z)-hexadecenoyl, 18:2(9Z,12Z)/16:1(7Z)) + 4 Nicotinamide adenine dinucleotide phosphate - reduced + O2 O2
- ModelSEED rxn34992 (omega-6 desaturase (18:2(9Z,12Z)/16:2(7Z,10Z)) (MGDG); R_MGDGW6DS1829Z12Z1627Z10Z2): 4 NADPH + O2 + Oxidizedferredoxin + Monogalactosyldiacylglycerol (1-(9Z,12Z)-octadecadienoyl,2-(7Z)-hexadecenoyl, 18:2(9Z,12Z)/16:1(7Z)) = 2 H2O + 4 NADP + Reducedferredoxin + Monogalactosyldiacylglycerol (1-(9Z,12Z)-octadecadienoyl,2-(7Z,10Z)-hexadecadienoyl, 18:2(9Z,12Z)/16:2(7Z,10Z))
